Organism: Lactobacillus brevis ATCC 367
Source: RegPrecise 3
Regulator type: RNA regulatory element
Size: 2 genes in 1 operons
Method: comparative genomics reconstruction; positions are relative to the first gene's start codon

Regulated operons:
Operon rplM-rpsI
  Element: TGGTATTGTTTGCCC... at -78 (score 40.2)
  rplM (LVIS_1658): LSU ribosomal protein L13p (L13Ae)
  rpsI (LVIS_1657): SSU ribosomal protein S9p (S16e)

Regulon: L13_leader regulon
Biological process: Ribosome biogenesis
Regulator family: RF00555
Regulog: L13_leader - Lactobacillaceae
